MNXR206478: reaction in the MetaNetX namespace

Reaction: pravastatin glucuronide [side 1] = pravastatin glucuronide [side 2]
Mass and charge balanced. Transport between compartments.
Compounds:
- pravastatin glucuronide (MNXM1583025; vmhM:pvsgluc), C29H42NaO13, charge -1, SMILES CCC(C)C(=O)OC1CC(OC2OC(C(=O)[O-])C(O)C(O)C2O)C=C2C=CC(C)C(CCC(O)CC(O)CC(=O)[O-])C21.[Na+]

The same reaction in each source database:
- VMH PVSGLUCitr: pravastatin glucuronide [endoplasmic reticulum] => pravastatin glucuronide [cytosol]
- VMH PVSGLUCt: pravastatin glucuronide [extracellular] => pravastatin glucuronide [cytosol]
- VMH PVSGLUCtev: pravastatin glucuronide [cytosol] => pravastatin glucuronide [extracellular]
- VMH PVSGLUCtex: pravastatin glucuronide [extracellular] => pravastatin glucuronide [periplasm]
